Histidine transport system permease protein hisQ (hisQ, b2308, UniProt P52094)

Organism: Escherichia coli K-12 MG1655
Location: Cell inner membrane; Multi-pass membrane protein
General function: Involved in transporter activity
Specific function: Part of the binding-protein-dependent transport system for histidine; probably responsible for the translocation of the substrate across the membrane

Reactions
L-Histidine + Adenosine triphosphate + Water => Adenosine diphosphate + Phosphate + Hydrogen ion + L-Histidine + ADP
L-Lysine + Adenosine triphosphate + Water => Adenosine diphosphate + Phosphate + Hydrogen ion + L-Lysine + ADP

Metabolites
Adenosine triphosphate; ADP; Hydrogen ion; L-Arginine; L-Histidine; L-Lysine; Ornithine; Phosphate; Water

Gene Ontology
Component: cell part; integral to membrane; intrinsic to membrane; membrane; membrane part
Function: transporter activity
Process: establishment of localization; transport

References
PMID 9278503, PMID 15919996, PMID 16738553, PMID 9205837